Organism: Homo sapiens
Source: HPA subcellular, main location

Members (3):
CFAP99, KIF1B, TTLL9

Category: End piece;Microtubules;Mid piece;Principal piece